MNXR164467: reaction in the MetaNetX namespace

Reaction: a reduced flavin (MNXM728238) + obtusifoliol (MNXM732526) + O2 (MNXM735438) = an oxidized flavin (MNXM729100) + 30-hydroxyobtusifoliol (MNXM819103) + H2O (WATER)
Not balanced or not checked.

The same reaction in each source database:
- MetaCyc RXN-19831: obtusifoliol + dioxygen + a reduced [NADPH-hemoprotein reductase] => 30-hydroxyobtusifoliol + H2O + an oxidized [NADPH-hemoprotein reductase]
